Automatic matches of the figure's words to Homo sapiens gene names (unchecked): IKZF1, KLF5, STAT3, TLR4, TREM2, MFN2, ACKR1, CXCL1, NLRP3

Caption: Increased permeability of intestinal-barrier in elderly patients exacerbates the release of microbial compounds and inflammatory cytokines into the circulation. IL-1, one of the cytokines, will further induce the senescence of HSCs via microbiome/IL-1/IL-1R. LPS can stimulate increased release of IL-1 and TNF-α from old plasma cells via activation of TLR-mediated pathways, which will further induce HSCs aging. Moreover, LPS could directly induce HSCs aging by upregulating Klf5 and Stat3, and downregulating Ikzf1. The old HSCs from elderly septic patients exhibit myeloid-biased differentiation more significantly. In the circulation, neutrophils from older patients exhibit enhanced NETosis and deceased phagocytic capacity compared with those from young patients. Moreover, increased percentage of MO3 (CD14+ CD16++)/monocytes is observed in old patients, and these cells show impaired phagocytosis. The percentage of NK cells decreases in old patients, and the cytotoxicity of these cells is suppressed. DCs from elderly patients exhibit diminished antigen-presenting ability and enhanced proinflammatory activity. Enhanced T cell exhaustion has been observed in elderly patients due to increased percentage of PD-1+ T cells, and the immunosuppressive effects of Tregs are also elevated. In inflamed aged lungs, MC-derived CXCL1 drive neutrophil rTEM via ACKR1-CXCL1 axis. TREM2 expression level decreases in macrophages with aging. In several organs, such as lung, spleen, and liver, the downregulation of TREM2 induced more severe inflammation via IL-23/IL-17A axis. In the heart, TREM2 deficiency macrophages show impaired phagocytosis, which causes decreased uptake of defective mitochondria from cardiomyocytes. In the liver, exosomes-containing miR-106b-5p released from TREM2 deficiency macrophages damage hepatocytic mitochondrial structure and function via Mfn2 blockade. Compared with young septic mice, increased inflammatory B1 and B2 cells are observed in adipose tissues in aged mice. And these cells induce inflammatory macrophages via NLRP3 activation, and inhibit lipolysis via Erk pathway suppression. (The red upward arrows mean increased cell numbers or functions in aged septic individuals compared with those in young septic individuals. The blue downward arrows mean decreased cell numbers or functions in aged septic individuals compared with those in young septic individuals.) *Created with BioRender.com
Paper: Unraveling immunosenescence in sepsis: from cellular mechanisms to therapeutics. Yanghanzhao Wang, et al. Cell Death Dis. 2025 Dec;16(1). PMC12084380, F4
Pathway figure: Distinct phenotypic and functional alterations in immune system in aged individuals with sepsis compared with young patients
